Left side:
- an S-alkyl-L-cysteine [S-alkyl-L-cysteine zwitterion]: CHEBI:82710; formula C3H6NO2SR, charge 0; SMILES *SC[C@H]([NH3+])C(=O)[O-]
Right side:
- an alkyl thiol [alkanethiol]: CHEBI:47908; formula HSR, charge 0; SMILES *S
- 2-aminoprop-2-enoate [2-ammonioprop-2-enoate]: CHEBI:76565; formula C3H5NO2, charge 0; SMILES C=C([NH3+])C(=O)[O-]
Reaction SMILES (left to right): *SC[C@H]([NH3+])C(=O)[O-]>>*S.C=C([NH3+])C(=O)[O-]
Status: approved, chemically balanced.

These participants make up RHEA:43016: an S-alkyl-L-cysteine = an alkyl thiol + 2-aminoprop-2-enoate
Cross-references: MetaCyc RXN-15577
Comment: RHEA:43016 part of RHEA:22424 Published in: Nomura, J., Nishizuka, Y. and Hayaishi, O. S-Alkylcysteinase: enzymatic cleavage of S-methyl-L-cysteine and its sulfoxide. J. Biol. Chem. 238 (1963) 1441–1446.
Specific form of: an S-substituted L-cysteine = a thiol + 2-aminoprop-2-enoate (RHEA:43024)
General form of 1 reaction(s):
- S-ethyl-L-cysteine = ethanethiol + 2-aminoprop-2-enoate (RHEA:64784)
